EC 2.6.3.1: oximinotransferase

Other names: oximase; pyruvate-acetone oximinotransferase; transoximinase
Class: Transferases (EC 2.-.-.-) > Transferring nitrogenous groups (EC 2.6.-.-) > Oximinotransferases (EC 2.6.3.-)
Reaction catalysed:
- 2-(hydroxyimino)propanoate + acetone = acetone oxime + pyruvate
Rhea reactions: 2-(hydroxyimino)propanoate + acetone = acetone oxime + pyruvate (RHEA:11624)
Comments:
- Acetaldehyde can act instead of acetone; D-glucose oxime can act instead of pyruvate oxime.
